Pectin degradation in Capsicum annuum var. annuum (Red pepper)

Class: Glycan metabolism

Sub-pathway: 2-dehydro-3-deoxy-D-gluconate from pectin
Step 1 of 5: Pectinesterase, UniProt P86075, EC 3.1.1.11
  [(1->4)-alpha-D-galacturonosyl methyl ester](n) + n H2O = [(1->4)-alpha-D-galacturonosyl](n) + n methanol + n H(+) [RHEA:22380]
  Location: Secreted, cell wall
